Category: ig
Organism: Homo sapiens
Source: Surfaceome, functional category of intercellular communication
Parent category: receptor

Members (135):
1. AGER, BOC, CD101, CD1A, CD1C, CD1E, CD200R1, CD200R1L, CD226, CD300A, CD300C, CD300E, CD300LD, CD300LF, CD300LG, CDON, CNTFR, CSF2RA, CSF2RB, CSF3R, CXADR, DCC, EPOR, FCAMR, FCER1A, FCGR1A, FCGR1BP, FCGR2A, FCGR2B, FCGR2C, FCGR3A, FCGR3B, FCGRT, FCRL1, FCRL2, FCRL3, FCRL6, GHR, GPA33, IFNAR1, IFNAR2, IFNGR1, IFNGR2, IFNLR1, IGDCC3, IGDCC4, IGSF1, IGSF3, IGSF5, IGSF6
2. IGSF8, IL10RA, IL10RB, IL11RA, IL12RB1, IL12RB2, IL13RA1, IL13RA2, IL15RA, IL18R1, IL18RAP, IL1R1, IL1R2, IL1RAP, IL1RAPL1, IL1RAPL2, IL1RL1, IL1RL2, IL20RA, IL20RB, IL21R, IL22RA1, IL23R, IL2RA, IL2RB, IL2RG, IL31RA, IL3RA, IL4R, IL5RA, IL6R, IL6ST, IL7R, IL9R, KIR2DL1, KIR2DL2, KIR2DL3, KIR2DL4, KIR2DL5A, KIR2DL5B, KIR2DS1, KIR2DS2, KIR2DS3, KIR2DS4, KIR2DS5, KIR3DL1, KIR3DL2, KIR3DL3, KIR3DS1, LEPR
3. LIFR, LILRA1, LILRA2, LILRA4, LILRA5, LILRA6, LILRB1, LILRB2, LILRB3, LILRB5, MPL, NCR1, NCR2, NCR3, NECTIN1, NECTIN2, NECTIN4, NEO1, OSMR, PIGR, PRLR, PRTG, PVR, ROBO1, ROBO2, ROBO3, SIGIRR, TREM1, TREM2, TREML2, TRGC2, UNC5A, UNC5B, UNC5C, UNC5D